# Polysyndactyly
KEGG disease H01226
Also called: Preaxial polydactyly type IV
Category: Congenital malformation

Polysyndactyly, also known as preaxial polydactyly type IV, is a rare autosomal dominant limb malformation, caused by mutations in the GLI3 gene. It is comprising duplicated halluces, with syndactyly of preaxial toes, broad or duplicated thumbs, and syndactyly of the third and fourth fingers. GLI3 is regarded as a mediator of sonic hedgehog signaling regulating development at multiple sites such as the limbs, the lungs, and the brain.

Genes
  GLI3 (GLI family zinc finger 3)

Pathways
  cAMP signaling pathway (hsa04024)
  Hedgehog signaling pathway (hsa04340)

Parent group
  Preaxial polydactyly

Classification
  Human diseases in ICD-11 classification > 20 Developmental anomalies > Structural developmental anomalies primarily affecting one body system > Structural developmental anomalies of the skeleton > LB78  Polydactyly

Cross-references
  ICD-11: LB78.1
  MeSH: C536333
  OMIM: 174700

References
  Fujioka H et al. Molecular analysis of non-syndromic preaxial polydactyly: preaxial polydactyly type-IV and preaxial polydactyly type-I. Clin Genet 67:429-33 (2005) doi:10.1111/j.1399-0004.2005.00431.x
  Radhakrishna U et al. The phenotypic spectrum of GLI3 morphopathies includes autosomal dominant preaxial polydactyly type-IV and postaxial polydactyly type-A/B; No phenotype prediction from the position of GLI3 mutations. Am J Hum Genet 65:645-55 (1999) doi:10.1086/302557
  Paparidis Z et al. Ultraconserved non-coding sequence element controls a subset of spatiotemporal GLI3 expression. Dev Growth Differ 49:543-53 (2007) doi:10.1111/j.1440-169X.2007.00954.x
